Curated lipid reactions of one Homo sapiens enzyme (SwissLipids):

- acetyl-CoA + ATP + bicarbonate => ADP + phosphate + malonyl-CoA + H+ [RHEA:11309]

This is ACACA (Acetyl-CoA carboxylase 1, Q13085), Homo sapiens.